Organism: Homo sapiens

Ligands in cell-cell communication lists:
RSPO1 (R-spondin-1): listed by CellPhoneDB v5; Signaling by R-spondin; ligand-receptor
WNT1 (Proto-oncogene Wnt-1): listed by CellPhoneDB v5; Signaling by WNT; ligand-receptor; PMID 24532711
WNT10A (Protein Wnt-10a): listed by CellPhoneDB v5; Signaling by WNT; ligand-receptor; PMID 28733458
WNT11 (Protein Wnt-11): listed by CellPhoneDB v5; Signaling by WNT; ligand-receptor; PMID 24532711
WNT16 (Protein Wnt-16): listed by CellPhoneDB v5; Signaling by WNT; ligand-receptor; PMID 24532711
WNT2 (Protein Wnt-2): listed by CellPhoneDB v5; Signaling by WNT; ligand-receptor; PMID 24532711
WNT2B (Protein Wnt-2b): listed by CellPhoneDB v5; Signaling by WNT; ligand-receptor; PMID 24532711
WNT3 (Proto-oncogene Wnt-3): listed by CellPhoneDB v5; Signaling by WNT; ligand-receptor; PMID 24532711
WNT3A (Protein Wnt-3a): listed by CellPhoneDB v5; Signaling by WNT; ligand-receptor; PMID 24532711
WNT4 (Protein Wnt-4): listed by CellPhoneDB v5; Signaling by WNT; ligand-receptor; PMID 24532711
WNT5A (Protein Wnt-5a): listed by CellPhoneDB v5; Signaling by WNT; ligand-receptor; PMID 24532711
WNT5B (Protein Wnt-5b): listed by CellPhoneDB v5; Signaling by WNT; ligand-receptor; PMID 24532711
WNT6 (Protein Wnt-6): listed by CellPhoneDB v5; Signaling by WNT; ligand-receptor; PMID 24532711
WNT7A (Protein Wnt-7a): listed by CellPhoneDB v5; Signaling by WNT; ligand-receptor; PMID 24532711
WNT7B (Protein Wnt-7b): listed by CellPhoneDB v5; Signaling by WNT; ligand-receptor; PMID 24532711
WNT8A (Protein Wnt-8a): listed by CellPhoneDB v5; Signaling by WNT; ligand-receptor; PMID 24532711
WNT8B (Protein Wnt-8b): listed by CellPhoneDB v5; Signaling by WNT; ligand-receptor; PMID 24532711
WNT9A (Protein Wnt-9a): listed by CellPhoneDB v5; Signaling by WNT; ligand-receptor; PMID 24532711
WNT9B (Protein Wnt-9b): listed by CellPhoneDB v5; Signaling by WNT; ligand-receptor; PMID 24532711

Receptor: LRP6+FZD8